Pathway figure: Differentially expressed miRNAs in thyroid cancer tissues modulating the MAPK pathway
Paper: miRNA-Directed Regulation of the Main Signaling Pathways in Thyroid Cancer. Julia Ramírez-Moya, et al. Front Endocrinol (Lausanne). 2019;10:430. PMC6614345, Figure 1
Automatic matches of the figure's words to Homo sapiens gene names (unchecked): EGFR, MIR4728, ERBB2, GRB2, SOS1, BRAF, RAF1

Caption: Differentially expressed miRNAs in thyroid cancer tissues modulating the MAPK pathway. Green miRNAs represent downregulated miRNAs when comparing tumoral vs. control tissue. Created with BioRender.
